Organism: Homo sapiens
Source: OmniPath curated transcription factor targets

Targets, with the resources that list them (60):
- ABL1 (ABL proto-oncogene 1, non-receptor tyrosine kinase): ENCODE-proximal
- AIF1L (allograft inflammatory factor 1 like): ENCODE-proximal
- ANKRD30BL (ankyrin repeat domain 30B like): ENCODE-proximal
- BCR (BCR activator of RhoGEF and GTPase): ENCODE-proximal
- CCDC116 (coiled-coil domain containing 116): ENCODE-proximal
- CCDC59 (coiled-coil domain containing 59): ENCODE-proximal
- CXCR4 (C-X-C motif chemokine receptor 4): ENCODE-distal
- CYP21A2 (cytochrome P450 family 21 subfamily A member 2): CollecTRI, DoRothEA, ExTRI, GEREDB, HTRI, HTRIdb; PMID 11478808
- DARS1 (aspartyl-tRNA synthetase 1): ENCODE-distal
- DYNC2I1 (dynein 2 intermediate chain 1): ENCODE-proximal
- EPS8L2 (EPS8 signaling adaptor L2): ENCODE-distal
- ETFB (electron transfer flavoprotein subunit beta): ENCODE-distal
- FANK1 (fibronectin type III and ankyrin repeat domains 1): ENCODE-proximal
- FCER2 (Fc epsilon receptor II): ENCODE-distal
- FIBCD1 (fibrinogen C domain containing 1): ENCODE-proximal
- GNAZ (G protein subunit alpha z): ENCODE-proximal
- IGLL5 (immunoglobulin lambda like polypeptide 5): ENCODE-proximal
- IL4I1 (interleukin 4 induced 1): ENCODE-distal
- IRF8 (interferon regulatory factor 8): ENCODE-distal
- KDM8 (lysine demethylase 8 (putative)): ENCODE-proximal
- LAMC3 (laminin subunit gamma 3): ENCODE-proximal
- LHCGR (luteinizing hormone/choriogonadotropin receptor): CollecTRI, DoRothEA, ExTRI, GOA, SIGNOR, TRRUST; PMID 10644740, 11682620, 18174360
- MAPK1 (mitogen-activated protein kinase 1): ENCODE-proximal
- MEIOB (meiosis specific with OB-fold): ENCODE-distal
- METTL25 (methyltransferase like 25): ENCODE-proximal
- MRPL20 (mitochondrial ribosomal protein L20): DoRothEA, ENCODE-proximal, HOCOMOCO, ReMap
- MRPL53 (mitochondrial ribosomal protein L53): DoRothEA, ENCODE-proximal, ReMap
- MRPS15 (mitochondrial ribosomal protein S15): ENCODE-proximal
- MRPS23 (mitochondrial ribosomal protein S23): ENCODE-proximal
- MYH14 (myosin heavy chain 14): ENCODE-distal
- MYO16 (myosin XVI): ENCODE-distal
- NAPSA (napsin A aspartic peptidase): ENCODE-distal
- NBPF1 (NBPF member 1): ENCODE-proximal
- NKG7 (natural killer cell granule protein 7): ENCODE-distal
- NOL7 (nucleolar protein 7): DoRothEA, ENCODE-proximal, HOCOMOCO, JASPAR, ReMap
- NUP107 (nucleoporin 107): DoRothEA, ENCODE-proximal, HOCOMOCO, ReMap
- NUP214 (nucleoporin 214): ENCODE-proximal
- OXT (oxytocin/neurophysin I prepropeptide): CollecTRI, DoRothEA, ExTRI, GEREDB, PAZAR, TRRUST; PMID 17054912
- PEX13 (peroxisomal biogenesis factor 13): ENCODE-proximal
- PPIL2 (peptidylprolyl isomerase like 2): ENCODE-proximal
- PRAME (PRAME nuclear receptor transcriptional regulator): ENCODE-proximal
- PSMD3 (proteasome 26S subunit, non-ATPase 3): ENCODE-proximal
- PSTPIP1 (proline-serine-threonine phosphatase interacting protein 1): ENCODE-distal
- QRFP (pyroglutamylated RFamide peptide): ENCODE-proximal
- RAB36 (RAB36, member RAS oncogene family): ENCODE-proximal
- RNF121 (ring finger protein 121): DoRothEA, ENCODE-proximal, ReMap
- RSPH14 (radial spoke head 14 homolog): ENCODE-proximal
- SDF2L1 (stromal cell derived factor 2 like 1): ENCODE-proximal
- SERPINF1 (serpin family F member 1): ENCODE-distal
- SERPINF2 (serpin family F member 2): ENCODE-distal
- SNRPB2 (small nuclear ribonucleoprotein polypeptide B2): ENCODE-proximal
- SORL1 (sortilin related receptor 1): ENCODE-distal
- SPI1 (Spi-1 proto-oncogene): ENCODE-distal
- SULT2A1 (sulfotransferase family 2A member 1): ENCODE-distal
- TMEM167B (transmembrane protein 167B): ENCODE-proximal
- TOP3B (DNA topoisomerase III beta): ENCODE-proximal
- YDJC (YdjC chitooligosaccharide deacetylase homolog): ENCODE-proximal
- YPEL1 (yippee like 1): ENCODE-proximal
- ZNF595 (zinc finger protein 595): ENCODE-proximal
- ZNF718 (zinc finger protein 718): ENCODE-proximal

Transcription factor: NR2C2 (nuclear receptor subfamily 2 group C member 2)
